Polm (MGI:MGI:1860191)
GO-CAM causal activity model. Organism: Mus musculus.

Annotated activities:
- Polm acts causally upstream of or within somatic hypermutation of immunoglobulin genes [mutant phenotype: PMID 15789338]
- Polm acts causally upstream of or within B cell differentiation [mutant phenotype: PMID 15789338]